PGK1 (Homo sapiens): relations recorded in Recon X
These relations were computed from reaction records, so a cited paper may support only one of the underlying steps.

PGK1 catalyses a step that follows the step catalysed by ACOT2 [PMID 216417, 2537226, 6252205, 16753811]; ACOT4 [PMID 216417, 2537226, 6252205, 16753811]; ACOT7 [PMID 216417, 2537226, 6252205, 16753811]; BAAT [PMID 216417, 2537226, 6252205, 16753811]; BPGM [PMID 254224, 15949708, 17052986, 18463139, 21045285, 28245076 and 1 more]; EGFL8 [PMID 216417, 2537226, 6252205, 16753811]; ESPN [PMID 216417, 2537226, 6252205, 16753811]; GAPDH [PMID 183598, 1278465, 2793178, 3170585, 3453121, 5009693 and 7 more]; GAPDHS [PMID 183598, 1278465, 2793178, 3170585, 3453121, 5009693 and 8 more]; PGAM1 [PMID 254224, 2543188, 15949708, 17052986, 18463139, 28245076 and 1 more]; PPT1 [PMID 216417, 2537226, 6252205, 16753811]; PPT2 [PMID 216417, 2537226, 6252205, 16753811].
PGK1 catalyses a step that precedes the step catalysed by BPGM [PMID 254224, 8440681, 15949708, 17052986, 18463139, 21045285 and 2 more]; GAPDH [PMID 3170585, 10714828, 18463139]; GAPDHS [PMID 10714828, 18463139, 21269272]; PGAM1 [PMID 254224, 1278465, 2543188, 2846554, 3453121, 4827367 and 10 more]; PHGDH [PMID 1278465, 3453121, 5009693, 6771269, 7391027, 10713460 and 3 more].
PGK1 controls consumption of 3-phosphonato-D-glycerate(3-) [PMID 18463139]; 3-phosphonato-D-glyceroyl phosphate(4-) [PMID 1278465, 3453121, 5009693, 6771269, 7391027, 18463139].
PGK1 controls production of 3-phosphonato-D-glycerate(3-) [PMID 1278465, 3453121, 5009693, 6771269, 7391027, 18463139]; 3-phosphonato-D-glyceroyl phosphate(4-) [PMID 18463139].